PIK3CD+PIK3R2
Organism: Homo sapiens
Identifier: complex of O00329_O00459

Regulation collected from pathway and interaction resources:
- Signalling regulators without a cited paper, each activates PIK3CD+PIK3R2: CD19+CD81+CR2+IFITM1, HRAS, ICOS, KRAS, NRAS, PIK3AP1 [KEGG-MEDICUS]
- Signalling regulators without a cited paper, each inhibits PIK3CD+PIK3R2: PTPN11, PTPN6 [KEGG-MEDICUS]

Intercellular roles and location: intracellular, receptor